3,7,3',4'-tetramethylquercetin 2'-O-beta-D-glucoside (cpd34150) in ModelSEED biochemistry

formula C25H28O13, charge 0, mass 536.488; SMILES COc1cc(O)c2c(=O)c(OC)c(-c3ccc(OC)c(OC)c3O[C@@H]3O[C@H](CO)[C@@H](O)[C@H](O)[C@H]3O)oc2c1; InChIKey PMAJLEYACVZCSG-KHFODKEQSA-N

MetaCyc CPD-14859

Formed in:
- S-Adenosyl-L-methionine + 3,7,4'-trimethylquercetin 2'-O-beta-D-glucoside <=> S-Adenosyl-homocysteine + H+ + 3,7,3',4'-tetramethylquercetin 2'-O-beta-D-glucoside (rxn46137)
- UDP-glucose + 2'-hydroxy 3,7,3',4'-tetramethylquercetin => UDP + H+ + 3,7,3',4'-tetramethylquercetin 2'-O-beta-D-glucoside (rxn46180)